# MYRF
Organism: Homo sapiens
Identifier: Q9Y2G1
Protein name: Myelin regulatory factor

Regulation collected from pathway and interaction resources:
MAP2K1 (Dual specificity mitogen-activated protein kinase kinase 1) inhibits MYRF [SIGNOR; PMID 30496175]
Signalling regulators without a cited paper, each activates MYRF: AURKB, AURKC, BUB1, CDKL5, CHEK2, FGFR2, HASPIN, MARK2, NEK11, NEK3, PDIK1L, PRKAA2, PRP4K, STK17A, VRK1 [Wang]
E2F4 (Transcription factor E2F4) regulates transcription of MYRF [HTRIdb; PMID 17531812]
Binding partners, no direction known: MYRF [DIP, HINT; PMID 23966832, 29729323]

Intercellular roles and location: intracellular, transmembrane, transmembrane predicted